galactose mutarotase (Bifunctional protein GAL10, GAL10, UniProt P04397)

Organism: Saccharomyces cerevisiae S288C
EC: 5.1.3.2; 5.1.3.3

Function:
Mutarotase converts alpha-aldose to the beta-anomer. It is active on D-glucose, L-arabinose, D-xylose, D-galactose, maltose and lactose (By similarity).

Reactions catalysed:
β-D-Galactose => D-Galactose
Uridine diphosphategalactose <=> Uridine diphosphate glucose